D-alanine biosynthesis in Edwardsiella ictaluri (strain 93-146)

Class: Amino-acid biosynthesis

Sub-pathway: D-alanine from L-alanine
Step 1 of 1: Alanine racemase, gene alr (NT01EI_0245), UniProt C5BCC5, EC 5.1.1.1
  L-alanine = D-alanine [RHEA:20249]
  Cofactors: pyridoxal 5'-phosphate
  Function: Catalyzes the interconversion of L-alanine and D-alanine. May also act on other amino acids.
  Evidence for the pathway: by sequence model
